SLC6A5 (Homo sapiens): relations recorded in Recon X
These relations were computed from reaction records, so a cited paper may support only one of the underlying steps.

SLC6A5 catalyses a step that follows the step catalysed by ALDH1A3 [PMID 6884990, 12719981, 12810727]; ALDH3A1 [PMID 6884990, 12719981, 12810727]; ALDH3B1 [PMID 6884990, 12719981, 12810727]; ALDH3B2 [PMID 6884990, 12719981, 12810727]; ANPEP [PMID 6126478, 12675513, 12719981]; ATP1A1 [PMID 2430951, 2477373, 2559024, 2838329, 8183239, 8798450 and 15 more]; ATP1A2 [PMID 2430951, 2477373, 2559024, 2838329, 8183239, 8798450 and 15 more]; ATP1A3 [PMID 2430951, 2477373, 2559024, 2838329, 8183239, 8798450 and 15 more]; ATP1A4 [PMID 2430951, 2477373, 2559024, 2838329, 8183239, 8798450 and 15 more]; ATP1B1 [PMID 2430951, 2477373, 2559024, 2838329, 8183239, 8798450 and 15 more]; ATP1B2 [PMID 2430951, 2477373, 2559024, 2838329, 8183239, 8798450 and 15 more]; ATP1B3 [PMID 2430951, 2477373, 2559024, 2838329, 8183239, 8798450 and 15 more]; ATP1B4 [PMID 8833915, 9159180, 10456317, 12719981]; BAAT [PMID 11980911, 12719981]; CLTRN [PMID 12719981, 15632147, 18195088, 18400692, 19184091, 19657969]; CNDP1 [PMID 4919261, 6993048, 12473676, 12719981, 20178671]; CNDP2 [PMID 964683, 4074331, 4919261, 6993048, 12473676, 12719981 and 1 more]; DPEP1 [PMID 964683, 2768222, 3563417, 4074331, 6293969, 7764673 and 7 more]; ENPP1 [PMID 3741411, 6884990, 10884298, 12239217, 12543708, 12719981 and 1 more]; GATM [PMID 8547310, 12719981]; HACD1 [PMID 8602861, 8661012, 10395894, 10721716, 12719981, 15489334]; HACD2 [PMID 8602861, 8661012, 10395894, 10721716, 12719981, 15489334]; LAP3 [PMID 6126478, 12675513, 12719981]; LPO [PMID 10753880, 12719981]; NUDT12 [PMID 3741411, 6884990, 10884298, 12239217, 12543708, 12719981 and 1 more].
SLC6A5 catalyses a step that follows the step catalysed by PEPD [PMID 2317925, 12719981, 14580160, 15552267, 18340504]; PRDX6 [PMID 10753880, 12719981]; RRM1 [PMID 1324004, 2206910, 12719981, 14722772, 15166008, 16956961 and 2 more]; RRM2 [PMID 1324004, 2206910, 12719981, 14722772, 15166008, 16956961 and 2 more]; RRM2B [PMID 1324004, 2206910, 12719981, 14722772, 15166008, 16956961 and 2 more]; SHMT1 [PMID 627563, 8505317, 8611185, 9038835, 12719981]; SLC10A2 [PMID 6469982, 7592981, 8132774, 9109432, 12719981, 12851823 and 1 more]; SLC12A1 [PMID 7629105, 8640224, 10617769, 12657561, 12719981, 12739168]; SLC12A3 [PMID 8528245, 8670281, 8812482, 12719981, 12739168]; SLC12A4 [PMID 8183239, 8663127, 9845349, 10187864, 10347194, 10600773 and 8 more]; SLC12A5 [PMID 8183239, 8663127, 9845349, 10187864, 10347194, 10600773 and 8 more]; SLC12A6 [PMID 8183239, 8663127, 9845349, 10187864, 10347194, 10600773 and 8 more]; SLC12A7 [PMID 8183239, 8663127, 9845349, 10187864, 10347194, 10600773 and 8 more]; SLC13A1 [PMID 10811962, 11161786, 12719981]; SLC13A2 [PMID 8946005, 8967342, 12177002, 12445824, 12719981]; SLC13A3 [PMID 10099705, 10794676, 12719981]; SLC13A4 [PMID 10535998, 12719981, 15607730]; SLC13A5 [PMID 8946005, 8967342, 12177002, 12445824, 12719981]; SLC17A1 [PMID 8815811, 12719981, 12750889, 12759754, 12811560]; SLC17A2 [PMID 8815811, 12719981, 12750889, 12759754, 12811560]; SLC17A3 [PMID 8815811, 12719981, 12750889, 12759754, 12811560]; SLC17A4 [PMID 8815811, 12719981, 12750889, 12759754, 12811560]; SLC1A1 [PMID 12719981, 14530974]; SLC1A2 [PMID 12719981, 14530974]; SLC1A4 [PMID 11824937, 12719981, 14502423, 14530974].
SLC6A5 catalyses a step that follows the step catalysed by SLC1A5 [PMID 12719981, 14530974]; SLC1A6 [PMID 12719981, 14530974]; SLC1A7 [PMID 12719981, 14530974]; SLC20A1 [PMID 8815811, 12719981, 12750889, 12759754, 12811560]; SLC22A5 [PMID 10747860, 10891391, 10930503, 11133652, 11325958, 12719981 and 1 more]; SLC23A1 [PMID 10471399, 10556483, 10556521, 10631088, 11396616, 12719981 and 3 more]; SLC24A2 [PMID 9478004, 10484410, 10662833, 11294880, 12379639, 12719981 and 1 more]; SLC24A3 [PMID 9478004, 10484410, 10662833, 11294880, 12379639, 12719981 and 1 more]; SLC25A20 [PMID 10823827, 12719981]; SLC26A4 [PMID 12719981, 12759755]; SLC27A2 [PMID 10479480, 12719981, 12856180, 15522816]; SLC27A3 [PMID 9878842, 12719981, 12856180, 15522816]; SLC27A4 [PMID 9878842, 12719981, 12856180, 15522816]; SLC27A5 [PMID 10479480, 12719981, 12856180, 15522816]; SLC28A2 [PMID 12719981, 12856181]; SLC28A3 [PMID 12719981, 12856181]; SLC32A1 [PMID 12719981, 12750892, 15383652]; SLC34A2 [PMID 8815811, 12719981, 12750889, 12759754, 12811560]; SLC34A3 [PMID 8815811, 12719981, 12750889, 12759754, 12811560]; SLC36A1 [PMID 11390972, 11959859, 12719981]; SLC38A1 [PMID 1348489, 1376926, 7534987, 8954799, 10391915, 10747860 and 10 more]; SLC38A2 [PMID 1348489, 7534987, 8954799, 10747860, 10891391, 10930503 and 8 more]; SLC38A3 [PMID 10823827, 12719981, 12845534, 18195088]; SLC38A4 [PMID 1348489, 1376926, 7534987, 8954799, 10391915, 10747860 and 10 more]; SLC38A5 [PMID 10823827, 12719981, 12845534, 18195088].
SLC6A5 catalyses a step that follows the step catalysed by SLC3A1 [PMID 12719981, 14770310]; SLC3A2 [PMID 1348489, 1376926, 7534987, 8954799, 10391915, 10734121 and 12 more]; SLC4A1 [PMID 11302728, 12027221, 12719981, 14722772]; SLC4A10 [PMID 8183239, 9845349, 10362779, 12719981, 14722772, 16751771 and 2 more]; SLC4A2 [PMID 11302728, 12027221, 12719981, 14722772]; SLC4A7 [PMID 8183239, 9235899, 9651366, 9845349, 10347222, 10362779 and 11 more]; SLC4A8 [PMID 8183239, 9845349, 10362779, 12719981, 14722772, 16751771 and 2 more]; SLC4A9 [PMID 8183239, 9235899, 9651366, 9845349, 10347222, 10362779 and 11 more]; SLC5A1 [PMID 1372904, 2490366, 7537337, 7789985, 8063771, 8559252 and 11 more]; SLC5A10 [PMID 1372904, 1415574, 7537337, 7789985, 8282810, 11133510 and 4 more]; SLC5A11 [PMID 1372904, 7537337, 7789985, 12039040, 12133831, 12719981 and 2 more]; SLC5A12 [PMID 1372904, 1415574, 7537337, 7789985, 8282810, 11133510 and 4 more]; SLC5A2 [PMID 1372904, 1415574, 7537337, 7789985, 8282810, 11133510 and 4 more]; SLC5A3 [PMID 1372904, 1415574, 2490366, 7537337, 7789985, 8063771 and 15 more]; SLC5A5 [PMID 1372904, 2490366, 7537337, 7789985, 8063771, 8559252 and 9 more]; SLC5A7 [PMID 11027560, 11068039, 12675135, 12719981]; SLC5A9 [PMID 1372904, 1415574, 7537337, 7789985, 8282810, 11133510 and 5 more]; SLC6A1 [PMID 12719981]; SLC6A11 [PMID 12719981]; SLC6A12 [PMID 12719981]; SLC6A13 [PMID 12719981]; SLC6A14 [PMID 1348489, 1376926, 7534987, 8954799, 10391915, 10747860 and 12 more]; SLC6A2 [PMID 12719981]; SLC6A20 [PMID 12719981, 15632147, 18195088, 18400692, 19184091, 19657969]; SLC6A3 [PMID 12719981].
SLC6A5 catalyses a step that follows the step catalysed by SLC6A4 [PMID 12719981]; SLC6A6 [PMID 1324004, 2206910, 8010975, 12719981, 15166008, 16956961 and 2 more]; SLC6A7 [PMID 12719981]; SLC6A8 [PMID 12719981]; SLC7A1 [PMID 1348489, 1376926, 7534987, 8954799, 10391915, 10747860 and 10 more]; SLC7A10 [PMID 10734121, 10863037, 12719981, 14770310]; SLC7A2 [PMID 1348489, 1376926, 7534987, 8954799, 10391915, 10747860 and 10 more]; SLC7A3 [PMID 1348489, 1376926, 7534987, 8954799, 10391915, 10747860 and 10 more]; SLC7A5 [PMID 12719981, 14770309, 14770310]; SLC7A6 [PMID 11546643, 12719981, 14770309, 14770310, 18195088]; SLC7A7 [PMID 11546643, 12719981, 14770310, 18195088]; SLC7A8 [PMID 10734121, 10863037, 12719981, 14770310]; SLC7A9 [PMID 12719981, 12811560]; SLC8A2 [PMID 2484986, 12406570, 12719981]; SLC9A1 [PMID 2536298, 2581505, 7631746, 7759094, 8199403, 8595899 and 4 more]; SLC9A2 [PMID 2536298, 2581505, 7631746, 7759094, 8199403, 8595899 and 4 more]; SLC9A3 [PMID 2536298, 2581505, 7631746, 7759094, 8199403, 8595899 and 4 more]; SLC9A4 [PMID 2536298, 2581505, 7631746, 7759094, 8199403, 8595899 and 4 more]; SLC9A7 [PMID 11279194, 12719981, 15522866]; SLC9A8 [PMID 11279194, 12719981, 15522866]; TPP1 [PMID 3293467, 4778946, 6746633, 7171621, 12719981].
SLC6A5 catalyses a step that precedes the step catalysed by ALDH1A3 [PMID 6884990, 12719981, 12810727]; ALDH3A1 [PMID 6884990, 12719981, 12810727]; ALDH3B1 [PMID 6884990, 12719981, 12810727]; ALDH3B2 [PMID 6884990, 12719981, 12810727]; ATP1A1 [PMID 2430951, 2477373, 2559024, 2838329, 8183239, 8798450 and 14 more]; ATP1A2 [PMID 2430951, 2477373, 2559024, 2838329, 8183239, 8798450 and 14 more]; ATP1A3 [PMID 2430951, 2477373, 2559024, 2838329, 8183239, 8798450 and 14 more]; ATP1A4 [PMID 2430951, 2477373, 2559024, 2838329, 8183239, 8798450 and 14 more]; ATP1B1 [PMID 2430951, 2477373, 2559024, 2838329, 8183239, 8798450 and 14 more]; ATP1B2 [PMID 2430951, 2477373, 2559024, 2838329, 8183239, 8798450 and 14 more]; ATP1B3 [PMID 2430951, 2477373, 2559024, 2838329, 8183239, 8798450 and 14 more]; ATP1B4 [PMID 8833915, 9159180, 10456317, 12719981]; BAAT [PMID 11980911, 12719981]; CLTRN [PMID 12719981, 15632147, 18195088, 18400692, 19184091, 19657969]; CNDP1 [PMID 4919261, 6993048, 12473676, 12719981, 20178671]; CNDP2 [PMID 964683, 4074331, 4919261, 6993048, 12473676, 12719981 and 1 more]; DPEP1 [PMID 964683, 4074331, 12719981]; ENPP1 [PMID 3741411, 6884990, 10884298, 12239217, 12543708, 12719981 and 1 more]; GATM [PMID 3800397, 8547310, 12719981]; GNMT [PMID 8183239, 9845349, 10843803, 11810299, 12719981, 15340920 and 1 more]; GSS [PMID 447639, 7646467, 8183239, 8896573, 9845349, 10369661 and 2 more]; LPO [PMID 10753880, 12719981]; NUDT12 [PMID 3741411, 6884990, 10884298, 12239217, 12543708, 12719981 and 1 more]; PEPD [PMID 2317925, 12719981, 14580160, 15552267, 18340504]; PRDX6 [PMID 10753880, 12719981].
SLC6A5 catalyses a step that precedes the step catalysed by RRM1 [PMID 1324004, 2206910, 12719981, 14722772, 15166008, 16956961 and 2 more]; RRM2 [PMID 1324004, 2206910, 12719981, 14722772, 15166008, 16956961 and 2 more]; RRM2B [PMID 1324004, 2206910, 12719981, 14722772, 15166008, 16956961 and 2 more]; SHMT1 [PMID 8505317, 8611185, 9038835, 12719981]; SLC10A2 [PMID 6469982, 7592981, 8132774, 9109432, 12719981, 12851823 and 1 more]; SLC12A1 [PMID 7629105, 8640224, 10617769, 12657561, 12719981, 12739168]; SLC12A3 [PMID 8528245, 8670281, 8812482, 12719981, 12739168]; SLC12A4 [PMID 8183239, 8663127, 9845349, 10187864, 10347194, 10600773 and 7 more]; SLC12A5 [PMID 8183239, 8663127, 9845349, 10187864, 10347194, 10600773 and 7 more]; SLC12A6 [PMID 8183239, 8663127, 9845349, 10187864, 10347194, 10600773 and 8 more]; SLC12A7 [PMID 8183239, 8663127, 9845349, 10187864, 10347194, 10600773 and 7 more]; SLC13A1 [PMID 10811962, 11161786, 12719981]; SLC13A2 [PMID 8946005, 8967342, 12177002, 12445824, 12719981]; SLC13A3 [PMID 10099705, 10794676, 12719981]; SLC13A4 [PMID 10535998, 12719981, 15607730]; SLC13A5 [PMID 8946005, 8967342, 12177002, 12445824, 12719981]; SLC17A1 [PMID 8815811, 12719981, 12750889, 12759754, 12811560]; SLC17A2 [PMID 8815811, 12719981, 12750889, 12759754, 12811560]; SLC17A3 [PMID 8183239, 8815811, 9845349, 12719981, 12750889, 12759754 and 3 more]; SLC17A4 [PMID 8815811, 12719981, 12750889, 12759754, 12811560]; SLC1A1 [PMID 12719981, 14530974]; SLC1A2 [PMID 12719981, 14530974]; SLC1A4 [PMID 11824937, 12719981, 14502423, 14530974]; SLC1A5 [PMID 12719981, 14530974]; SLC1A6 [PMID 12719981, 14530974].
SLC6A5 catalyses a step that precedes the step catalysed by SLC1A7 [PMID 12719981, 14530974]; SLC20A1 [PMID 8815811, 12719981, 12750889, 12759754, 12811560]; SLC22A5 [PMID 10747860, 10891391, 10930503, 11133652, 11325958, 12719981 and 1 more]; SLC23A1 [PMID 10471399, 10556483, 10556521, 10631088, 11396616, 12719981 and 3 more]; SLC24A2 [PMID 9478004, 10484410, 10662833, 11294880, 12379639, 12719981 and 1 more]; SLC24A3 [PMID 9478004, 10484410, 10662833, 11294880, 12379639, 12719981 and 1 more]; SLC25A20 [PMID 10823827, 12719981]; SLC26A4 [PMID 12719981, 12759755]; SLC27A2 [PMID 10479480, 12719981, 12856180, 15522816]; SLC27A3 [PMID 9878842, 12719981, 12856180, 15522816]; SLC27A4 [PMID 9878842, 12719981, 12856180, 15522816]; SLC27A5 [PMID 10479480, 12719981, 12856180, 15522816]; SLC28A2 [PMID 12719981, 12856181]; SLC28A3 [PMID 12719981, 12856181]; SLC32A1 [PMID 12719981, 12750892, 15383652]; SLC34A2 [PMID 8815811, 12719981, 12750889, 12759754, 12811560]; SLC34A3 [PMID 8815811, 12719981, 12750889, 12759754, 12811560]; SLC36A1 [PMID 11390972, 11959859, 12719981]; SLC38A1 [PMID 1348489, 1376926, 7534987, 8954799, 10391915, 10747860 and 10 more]; SLC38A2 [PMID 1348489, 7534987, 8954799, 10747860, 10891391, 10930503 and 8 more]; SLC38A3 [PMID 10823827, 12719981, 12845534, 18195088]; SLC38A4 [PMID 1348489, 1376926, 7534987, 8954799, 10391915, 10747860 and 10 more]; SLC38A5 [PMID 10823827, 12719981, 12845534, 18195088]; SLC3A1 [PMID 12719981, 14770310]; SLC3A2 [PMID 1348489, 1376926, 7534987, 8954799, 10391915, 10734121 and 12 more].
SLC6A5 catalyses a step that precedes the step catalysed by SLC4A1 [PMID 11302728, 12027221, 12719981, 14722772]; SLC4A10 [PMID 8183239, 9845349, 10362779, 12719981, 14722772, 16751771 and 1 more]; SLC4A2 [PMID 11302728, 12027221, 12719981, 14722772]; SLC4A7 [PMID 8183239, 9235899, 9651366, 9845349, 10347222, 10362779 and 10 more]; SLC4A8 [PMID 8183239, 9845349, 10362779, 12719981, 14722772, 16751771 and 1 more]; SLC4A9 [PMID 8183239, 9235899, 9651366, 9845349, 10347222, 10362779 and 10 more]; SLC5A1 [PMID 1372904, 2490366, 7537337, 7789985, 8063771, 8559252 and 11 more]; SLC5A10 [PMID 1372904, 1415574, 7537337, 7789985, 8282810, 11133510 and 4 more]; SLC5A11 [PMID 1372904, 7537337, 7789985, 12039040, 12133831, 12719981 and 2 more]; SLC5A12 [PMID 1372904, 1415574, 7537337, 7789985, 8282810, 11133510 and 4 more]; SLC5A2 [PMID 1372904, 1415574, 7537337, 7789985, 8282810, 11133510 and 4 more]; SLC5A3 [PMID 1372904, 1415574, 2490366, 7537337, 7789985, 8063771 and 15 more]; SLC5A5 [PMID 1372904, 2490366, 7537337, 7789985, 8063771, 8559252 and 9 more]; SLC5A7 [PMID 11027560, 11068039, 12675135, 12719981]; SLC5A9 [PMID 1372904, 1415574, 7537337, 7789985, 8282810, 11133510 and 5 more]; SLC6A1 [PMID 12719981]; SLC6A11 [PMID 12719981]; SLC6A12 [PMID 12719981]; SLC6A13 [PMID 12719981]; SLC6A14 [PMID 1348489, 1376926, 7534987, 8954799, 10391915, 10747860 and 12 more]; SLC6A2 [PMID 12719981]; SLC6A20 [PMID 12719981, 15632147, 18195088, 18400692, 19184091, 19657969]; SLC6A3 [PMID 12719981]; SLC6A4 [PMID 12719981]; SLC6A6 [PMID 1324004, 2206910, 8010975, 12719981, 15166008, 16956961 and 2 more].
SLC6A5 catalyses a step that precedes the step catalysed by SLC6A7 [PMID 12719981]; SLC6A8 [PMID 12719981]; SLC7A1 [PMID 1348489, 1376926, 7534987, 8954799, 10391915, 10747860 and 10 more]; SLC7A10 [PMID 10734121, 10863037, 12719981, 14770310]; SLC7A2 [PMID 1348489, 1376926, 7534987, 8954799, 10391915, 10747860 and 10 more]; SLC7A3 [PMID 1348489, 1376926, 7534987, 8954799, 10391915, 10747860 and 10 more]; SLC7A5 [PMID 12719981, 14770309, 14770310]; SLC7A6 [PMID 11546643, 12719981, 14770309, 14770310, 18195088]; SLC7A7 [PMID 11546643, 12719981, 14770310, 18195088]; SLC7A8 [PMID 10734121, 10863037, 12719981, 14770310]; SLC7A9 [PMID 12719981, 12811560]; SLC8A2 [PMID 2484986, 12406570, 12719981]; SLC9A1 [PMID 2536298, 2581505, 7631746, 7759094, 8199403, 8595899 and 4 more]; SLC9A2 [PMID 2536298, 2581505, 7631746, 7759094, 8199403, 8595899 and 4 more]; SLC9A3 [PMID 2536298, 2581505, 7631746, 7759094, 8199403, 8595899 and 4 more]; SLC9A4 [PMID 2536298, 2581505, 7631746, 7759094, 8199403, 8595899 and 4 more]; SLC9A7 [PMID 8183239, 9845349, 11279194, 11940519, 12719981, 15522866 and 1 more]; SLC9A8 [PMID 8183239, 9845349, 11279194, 12719981, 15522866, 16751771]; TPP1 [PMID 3293467, 4778946, 6746633, 7171621, 12719981].
SLC6A5 controls transport of the chemical Sodium [PMID 12719981]; chloride [PMID 8183239, 9845349, 12719981, 16751771]; glycine [PMID 12719981].